Fatty Acids, Lipids, and Isoprenoids

ModelSEED model template for mycobacteria. Each reaction is followed by the functional roles that bring it into a model.

NADPH + H+ + 4-methyl-trans-hex-2-enoyl-ACP => NADP + 4-methyl-hexanoyl-ACP (rxn05362; conditional)
  requires: Enoyl-[acyl-carrier-protein] reductase [NADPH] (EC 1.3.1.10)
NADPH + H+ + 6-methyl-trans-oct-2-enoyl-ACP => NADP + 6-methyl-octanoyl-ACP (rxn05366; conditional)
  requires: Enoyl-[acyl-carrier-protein] reductase [NADPH] (EC 1.3.1.10)
NADPH + H+ + 8-methyl-trans-dec-2-enoyl-ACP => NADP + 8-methyl-decanoyl-ACP (rxn05370; conditional)
  requires: Enoyl-[acyl-carrier-protein] reductase [NADPH] (EC 1.3.1.10)
NADPH + H+ + 10-methyl-trans-dodec-2-enoyl-ACP => NADP + 10-methyl-dodecanoyl-ACP (rxn05374; conditional)
  requires: Enoyl-[acyl-carrier-protein] reductase [NADPH] (EC 1.3.1.10)
NADPH + H+ + 12-methyl-trans-tetra-dec-2-enoyl-ACP => NADP + 12-methyl-tetra-decanoyl-ACP (rxn05378; conditional)
  requires: Enoyl-[acyl-carrier-protein] reductase [NADPH] (EC 1.3.1.10)
NADPH + H+ + 14-methyl-trans-hexa-dec-2-enoyl-ACP => NADP + 14-methyl-hexa-decanoyl-ACP (rxn05382; conditional)
  requires: Enoyl-[acyl-carrier-protein] reductase [NADPH] (EC 1.3.1.10)
NADPH + H+ + 5-methyl-trans-hex-2-enoyl-ACP => NADP + 5-methyl-hexanoyl-ACP (rxn05387; conditional)
  requires: Enoyl-[acyl-carrier-protein] reductase [NADPH] (EC 1.3.1.10)
NADPH + H+ + 7-methyl-trans-oct-2-enoyl-ACP => NADP + 7-methyl-octanoyl-ACP (rxn05391; conditional)
  requires: Enoyl-[acyl-carrier-protein] reductase [NADPH] (EC 1.3.1.10)
NADPH + H+ + 9-methyl-trans-dec-2-enoyl-ACP => NADP + 9-methyl-decanoyl-ACP (rxn05395; conditional)
  requires: Enoyl-[acyl-carrier-protein] reductase [NADPH] (EC 1.3.1.10)
NADPH + H+ + 11-methyl-trans-dodec-2-enoyl-ACP => NADP + 11-methyl-dodecanoyl-ACP (rxn05399; conditional)
  requires: Enoyl-[acyl-carrier-protein] reductase [NADPH] (EC 1.3.1.10)
NADPH + H+ + 13-methyl-trans-tetra-dec-2-enoyl-ACP => NADP + 13-methyl-tetra-decanoyl-ACP (rxn05403; conditional)
  requires: Enoyl-[acyl-carrier-protein] reductase [NADPH] (EC 1.3.1.10)
NADPH + H+ + 15-methyl-trans-hexa-dec-2-enoyl-ACP => NADP + 15-methyl-hexa-decanoyl-ACP (rxn05407; conditional)
  requires: Enoyl-[acyl-carrier-protein] reductase [NADPH] (EC 1.3.1.10)
NADPH + H+ + 4-methyl-trans-pent-2-enoyl-ACP => NADP + 4-methyl-pentanoyl-ACP (rxn05412; conditional)
  requires: Enoyl-[acyl-carrier-protein] reductase [NADPH] (EC 1.3.1.10)
NADPH + H+ + 6-methyl-trans-hept-2-enoyl-ACP => NADP + 6-methyl-heptanoyl-ACP (rxn05416; conditional)
  requires: Enoyl-[acyl-carrier-protein] reductase [NADPH] (EC 1.3.1.10)
NADPH + H+ + 8-methyl-trans-non-2-enoyl-ACP => NADP + 8-methyl-nonanoyl-ACP (rxn05420; conditional)
  requires: Enoyl-[acyl-carrier-protein] reductase [NADPH] (EC 1.3.1.10)
NADPH + H+ + 10-methyl-trans-undec-2-enoyl-ACP => NADP + 10-methyl-undecanoyl-ACP (rxn05424; conditional)
  requires: Enoyl-[acyl-carrier-protein] reductase [NADPH] (EC 1.3.1.10)
NADPH + H+ + 12-methyl-trans-tridec-2-enoyl-ACP => NADP + 12-methyl-tridecanoyl-ACP (rxn05428; conditional)
  requires: Enoyl-[acyl-carrier-protein] reductase [NADPH] (EC 1.3.1.10)
NADPH + H+ + 14-methyl-trans-pentadec-2-enoyl-ACP => NADP + 14-methyl-pentadecanoyl-ACP (rxn05432; conditional)
  requires: Enoyl-[acyl-carrier-protein] reductase [NADPH] (EC 1.3.1.10)
NADH + H+ + 4-methyl-trans-hex-2-enoyl-ACP => NAD + 4-methyl-hexanoyl-ACP (rxn05433; conditional)
  requires: Enoyl-[acyl-carrier-protein] reductase [NADH] (EC 1.3.1.9)
NADH + H+ + 6-methyl-trans-oct-2-enoyl-ACP => NAD + 6-methyl-octanoyl-ACP (rxn05434; conditional)
  requires: Enoyl-[acyl-carrier-protein] reductase [NADH] (EC 1.3.1.9)
NADH + H+ + 8-methyl-trans-dec-2-enoyl-ACP => NAD + 8-methyl-decanoyl-ACP (rxn05435; conditional)
  requires: Enoyl-[acyl-carrier-protein] reductase [NADH] (EC 1.3.1.9)
NADH + H+ + 10-methyl-trans-dodec-2-enoyl-ACP => NAD + 10-methyl-dodecanoyl-ACP (rxn05436; conditional)
  requires: Enoyl-[acyl-carrier-protein] reductase [NADH] (EC 1.3.1.9)
NADH + H+ + 12-methyl-trans-tetra-dec-2-enoyl-ACP => NAD + 12-methyl-tetra-decanoyl-ACP (rxn05437; conditional)
  requires: Enoyl-[acyl-carrier-protein] reductase [NADH] (EC 1.3.1.9)
NADH + H+ + 14-methyl-trans-hexa-dec-2-enoyl-ACP => NAD + 14-methyl-hexa-decanoyl-ACP (rxn05438; conditional)
  requires: Enoyl-[acyl-carrier-protein] reductase [NADH] (EC 1.3.1.9)
NADH + H+ + 5-methyl-trans-hex-2-enoyl-ACP => NAD + 5-methyl-hexanoyl-ACP (rxn05439; conditional)
  requires: Enoyl-[acyl-carrier-protein] reductase [NADH] (EC 1.3.1.9)
NADH + H+ + 7-methyl-trans-oct-2-enoyl-ACP => NAD + 7-methyl-octanoyl-ACP (rxn05440; conditional)
  requires: Enoyl-[acyl-carrier-protein] reductase [NADH] (EC 1.3.1.9)
NADH + H+ + 9-methyl-trans-dec-2-enoyl-ACP => NAD + 9-methyl-decanoyl-ACP (rxn05441; conditional)
  requires: Enoyl-[acyl-carrier-protein] reductase [NADH] (EC 1.3.1.9)
NADH + H+ + 11-methyl-trans-dodec-2-enoyl-ACP => NAD + 11-methyl-dodecanoyl-ACP (rxn05442; conditional)
  requires: Enoyl-[acyl-carrier-protein] reductase [NADH] (EC 1.3.1.9)
NADH + H+ + 13-methyl-trans-tetra-dec-2-enoyl-ACP => NAD + 13-methyl-tetra-decanoyl-ACP (rxn05443; conditional)
  requires: Enoyl-[acyl-carrier-protein] reductase [NADH] (EC 1.3.1.9)
NADH + H+ + 15-methyl-trans-hexa-dec-2-enoyl-ACP => NAD + 15-methyl-hexa-decanoyl-ACP (rxn05444; conditional)
  requires: Enoyl-[acyl-carrier-protein] reductase [NADH] (EC 1.3.1.9)
NADH + H+ + 4-methyl-trans-pent-2-enoyl-ACP => NAD + 4-methyl-pentanoyl-ACP (rxn05445; conditional)
  requires: Enoyl-[acyl-carrier-protein] reductase [NADH] (EC 1.3.1.9)
NADH + H+ + 6-methyl-trans-hept-2-enoyl-ACP => NAD + 6-methyl-heptanoyl-ACP (rxn05446; conditional)
  requires: Enoyl-[acyl-carrier-protein] reductase [NADH] (EC 1.3.1.9)
NADH + H+ + 8-methyl-trans-non-2-enoyl-ACP => NAD + 8-methyl-nonanoyl-ACP (rxn05447; conditional)
  requires: Enoyl-[acyl-carrier-protein] reductase [NADH] (EC 1.3.1.9)
NADH + H+ + 10-methyl-trans-undec-2-enoyl-ACP => NAD + 10-methyl-undecanoyl-ACP (rxn05448; conditional)
  requires: Enoyl-[acyl-carrier-protein] reductase [NADH] (EC 1.3.1.9)
NADH + H+ + 12-methyl-trans-tridec-2-enoyl-ACP => NAD + 12-methyl-tridecanoyl-ACP (rxn05449; conditional)
  requires: Enoyl-[acyl-carrier-protein] reductase [NADH] (EC 1.3.1.9)
NADH + H+ + 14-methyl-trans-pentadec-2-enoyl-ACP => NAD + 14-methyl-pentadecanoyl-ACP (rxn05450; conditional)
  requires: Enoyl-[acyl-carrier-protein] reductase [NADH] (EC 1.3.1.9)
NADPH + H+ + trans-Octodec-2-enoyl-ACP => NADP + Octodecanoyl-ACP (rxn05463; conditional)
  requires: Enoyl-[acyl-carrier-protein] reductase [NADPH] (EC 1.3.1.10)
NADH + H+ + trans-Octodec-2-enoyl-ACP => NAD + Octodecanoyl-ACP (rxn05464; conditional)
  requires: Enoyl-[acyl-carrier-protein] reductase [NADH] (EC 1.3.1.9)
H2O + CDP-1,2-didodecanoylglycerol => CMP + H+ + 1,2-didodecanoyl-sn-glycerol 3-phosphate (rxn08199; conditional)
  requires: CDP-diacylglycerol pyrophosphatase (EC 3.6.1.26)
H2O + 1,2-didodecanoyl-sn-glycerol 3-phosphate <=> H+ + ddca + 2-dodecanoyl-sn-glycerol 3-phosphate (rxn09123; conditional)
  requires: Phospholipase A1 precursor (EC 3.1.1.32, EC 3.1.1.4)
H2O + CDP-1,2-ditetradecanoylglycerol => CMP + H+ + 1,2-ditetradecanoyl-sn-glycerol 3-phosphate (rxn08200; conditional)
  requires: CDP-diacylglycerol pyrophosphatase (EC 3.6.1.26)
H2O + 1,2-ditetradecanoyl-sn-glycerol 3-phosphate <=> H+ + Myristic acid + 2-tetradecanoyl-sn-glycerol 3-phosphate (rxn09124; conditional)
  requires: Phospholipase A1 precursor (EC 3.1.1.32, EC 3.1.1.4)
H+ [outside] + Myristic acid [outside] <=> H+ [inside] + Myristic acid [inside] (rxn10163; conditional)
  requires: Long-chain fatty acid transport protein
H2O + CDP-1,2-ditetradec-7-enoylglycerol => CMP + H+ + 1,2-ditetradec-7-enoyl-sn-glycerol 3-phosphate (rxn08201; conditional)
  requires: CDP-diacylglycerol pyrophosphatase (EC 3.6.1.26)
H2O + 1,2-ditetradec-7-enoyl-sn-glycerol 3-phosphate => H+ + tetradecenoate + 2-tetradec-7-enoyl-sn-glycerol 3-phosphate (rxn09125; conditional)
  requires: Phospholipase A1 precursor (EC 3.1.1.32, EC 3.1.1.4)
H2O + CDP-1,2-dihexadecanoylglycerol => CMP + H+ + 1,2-dihexadecanoyl-sn-glycerol 3-phosphate (rxn08202; conditional)
  requires: CDP-diacylglycerol pyrophosphatase (EC 3.6.1.26)
H2O + 1,2-dihexadecanoyl-sn-glycerol 3-phosphate <=> H+ + Palmitate + 2-hexadecanoyl-sn-glycerol 3-phosphate (rxn09126; conditional)
  requires: Phospholipase A1 precursor (EC 3.1.1.32, EC 3.1.1.4)
H+ [outside] + Palmitate [outside] <=> H+ [inside] + Palmitate [inside] (rxn10162; conditional)
  requires: Long-chain fatty acid transport protein
H2O + CDP-1,2-dihexadec-9-enoylglycerol => CMP + H+ + 1,2-dihexadec-9-enoyl-sn-glycerol 3-phosphate (rxn08203; conditional)
  requires: CDP-diacylglycerol pyrophosphatase (EC 3.6.1.26)
H2O + 1,2-dihexadec-9-enoyl-sn-glycerol 3-phosphate <=> H+ + hexadecenoate + 2-hexadec-9-enoyl-sn-glycerol 3-phosphate (rxn09127; conditional)
  requires: Phospholipase A1 precursor (EC 3.1.1.32, EC 3.1.1.4)
H2O + CDP-1,2-dioctadecanoylglycerol => CMP + H+ + 1,2-dioctadecanoyl-sn-glycerol 3-phosphate (rxn08204; conditional)
  requires: CDP-diacylglycerol pyrophosphatase (EC 3.6.1.26)
H2O + 1,2-dioctadecanoyl-sn-glycerol 3-phosphate <=> H+ + ocdca + 2-octadecanoyl-sn-glycerol 3-phosphate (rxn09128; conditional)
  requires: Phospholipase A1 precursor (EC 3.1.1.32, EC 3.1.1.4)
H+ [outside] + ocdca [outside] <=> H+ [inside] + ocdca [inside] (rxn10161; conditional)
  requires: Long-chain fatty acid transport protein
H2O + CDP-1,2-dioctadec-11-enoylglycerol => CMP + H+ + 1,2-dioctadec-11-enoyl-sn-glycerol 3-phosphate (rxn08205; conditional)
  requires: CDP-diacylglycerol pyrophosphatase (EC 3.6.1.26)
H2O + 1,2-dioctadec-11-enoyl-sn-glycerol 3-phosphate <=> H+ + octadecenoate + 2-octadec-11-enoyl-sn-glycerol 3-phosphate (rxn09129; conditional)
  requires: Phospholipase A1 precursor (EC 3.1.1.32, EC 3.1.1.4)
Carnitinyl-CoA <=> H2O + crotonobetainyl-CoA (rxn08258; conditional)
  requires: Carnitinyl-CoA dehydratase (EC 4.2.1.-)
ATP + 1,2-Diacyl-sn-glycerol didodecanoyl <=> ADP + 1,2-didodecanoyl-sn-glycerol 3-phosphate (rxn08294; conditional)
  requires: Diacylglycerol kinase (EC 2.7.1.107)
H2O + 1,2-didodecanoyl-sn-glycerol 3-phosphate <=> 2 H+ + ddca + 1-dodecanoyl-sn-glycerol 3-phosphate (rxn09144; conditional)
  requires: Phospholipase A1 precursor (EC 3.1.1.32, EC 3.1.1.4)
ATP + 1,2-Diacyl-sn-glycerol ditetradecanoyl <=> ADP + 1,2-ditetradecanoyl-sn-glycerol 3-phosphate (rxn08295; conditional)
  requires: Diacylglycerol kinase (EC 2.7.1.107)
H2O + 1,2-ditetradecanoyl-sn-glycerol 3-phosphate <=> 2 H+ + Myristic acid + 1-tetradecanoyl-sn-glycerol 3-phosphate (rxn09145; conditional)
  requires: Phospholipase A1 precursor (EC 3.1.1.32, EC 3.1.1.4)
ATP + 1,2-Diacyl-sn-glycerol ditetradec-7-enoyl <=> ADP + 1,2-ditetradec-7-enoyl-sn-glycerol 3-phosphate (rxn08296; conditional)
  requires: Diacylglycerol kinase (EC 2.7.1.107)
H2O + 1,2-ditetradec-7-enoyl-sn-glycerol 3-phosphate => H+ + tetradecenoate + 1-tetradec-7-enoyl-sn-glycerol 3-phosphate (rxn09146; conditional)
  requires: Phospholipase A1 precursor (EC 3.1.1.32, EC 3.1.1.4)
ATP + 1,2-Diacyl-sn-glycerol dihexadecanoyl <=> ADP + 1,2-dihexadecanoyl-sn-glycerol 3-phosphate (rxn08297; conditional)
  requires: Diacylglycerol kinase (EC 2.7.1.107)
H2O + 1,2-dihexadecanoyl-sn-glycerol 3-phosphate <=> H+ + Palmitate + 1-hexadecanoyl-sn-glycerol 3-phosphate (rxn09147; conditional)
  requires: Phospholipase A1 precursor (EC 3.1.1.32, EC 3.1.1.4)
ATP + 1,2-Diacyl-sn-glycerol dihexadec-9-enoyl <=> ADP + 1,2-dihexadec-9-enoyl-sn-glycerol 3-phosphate (rxn08298; conditional)
  requires: Diacylglycerol kinase (EC 2.7.1.107)
H2O + 1,2-dihexadec-9-enoyl-sn-glycerol 3-phosphate <=> H+ + hexadecenoate + 1-hexadec-9-enoyl-sn-glycerol 3-phosphate (rxn09148; conditional)
  requires: Phospholipase A1 precursor (EC 3.1.1.32, EC 3.1.1.4)
ATP + 1,2-Diacyl-sn-glycerol dioctadecanoyl <=> ADP + 1,2-dioctadecanoyl-sn-glycerol 3-phosphate (rxn08299; conditional)
  requires: Diacylglycerol kinase (EC 2.7.1.107)
H2O + 1,2-dioctadecanoyl-sn-glycerol 3-phosphate <=> 2 H+ + ocdca + 1-octadecanoyl-sn-glycerol 3-phosphate (rxn09149; conditional)
  requires: Phospholipase A1 precursor (EC 3.1.1.32, EC 3.1.1.4)
ATP + 1,2-Diacyl-sn-glycerol dioctadec-11-enoyl <=> ADP + 1,2-dioctadec-11-enoyl-sn-glycerol 3-phosphate (rxn08300; conditional)
  requires: Diacylglycerol kinase (EC 2.7.1.107)
H2O + 1,2-dioctadec-11-enoyl-sn-glycerol 3-phosphate <=> H+ + octadecenoate + 1-octadec-11-enoyl-sn-glycerol 3-phosphate (rxn09150; conditional)
  requires: Phospholipase A1 precursor (EC 3.1.1.32, EC 3.1.1.4)
H2O + Phosphatidylglycerophosphate didodecanoyl => Phosphate + H+ + Phosphatidylglycerol didodecanoyl (rxn09101; conditional)
  requires: Phosphatidylglycerophosphatase A (EC 3.1.3.27) OR Phosphatidylglycerophosphatase B (EC 3.1.3.27)
H2O + Phosphatidylglycerol didodecanoyl <=> H+ + ddca + 2-Acyl-sn-glycero-3-phosphoglycerol dodecanoyl (rxn09137; conditional)
  requires: Phospholipase A1 precursor (EC 3.1.1.32, EC 3.1.1.4)
H2O + Phosphatidylglycerophosphate ditetradecanoyl => Phosphate + H+ + Phosphatidylglycerol ditetradecanoyl (rxn09102; conditional)
  requires: Phosphatidylglycerophosphatase A (EC 3.1.3.27) OR Phosphatidylglycerophosphatase B (EC 3.1.3.27)
H2O + Phosphatidylglycerol ditetradecanoyl <=> H+ + Myristic acid + 2-Acyl-sn-glycero-3-phosphoglycerol tetradecanoyl (rxn09138; conditional)
  requires: Phospholipase A1 precursor (EC 3.1.1.32, EC 3.1.1.4)
H2O + Phosphatidylglycerophosphate ditetradec-7-enoyl => Phosphate + H+ + Phosphatidylglycerol ditetradec-7-enoyl (rxn09103; conditional)
  requires: Phosphatidylglycerophosphatase A (EC 3.1.3.27) OR Phosphatidylglycerophosphatase B (EC 3.1.3.27)
H2O + Phosphatidylglycerol ditetradec-7-enoyl => H+ + tetradecenoate + 2-Acyl-sn-glycero-3-phosphoglycerol tetradec-7-enoyl (rxn09139; conditional)
  requires: Phospholipase A1 precursor (EC 3.1.1.32, EC 3.1.1.4)
H2O + Phosphatidylglycerophosphate dihexadecanoyl => Phosphate + H+ + Phosphatidylglycerol dihexadecanoyl (rxn09104; conditional)
  requires: Phosphatidylglycerophosphatase A (EC 3.1.3.27) OR Phosphatidylglycerophosphatase B (EC 3.1.3.27)
H2O + Phosphatidylglycerol dihexadecanoyl <=> H+ + Palmitate + 2-Acyl-sn-glycero-3-phosphoglycerol hexadecanoyl (rxn09140; conditional)
  requires: Phospholipase A1 precursor (EC 3.1.1.32, EC 3.1.1.4)
H2O + Phosphatidylglycerophosphate dihexadec-9-enoyl => Phosphate + H+ + Phosphatidylglycerol dihexadec-9-enoyl (rxn09105; conditional)
  requires: Phosphatidylglycerophosphatase A (EC 3.1.3.27) OR Phosphatidylglycerophosphatase B (EC 3.1.3.27)
H2O + Phosphatidylglycerol dihexadec-9-enoyl <=> H+ + hexadecenoate + 2-Acyl-sn-glycero-3-phosphoglycerol hexadec-9-enoyl (rxn09141; conditional)
  requires: Phospholipase A1 precursor (EC 3.1.1.32, EC 3.1.1.4)
H2O + Phosphatidylglycerophosphate dioctadecanoyl => Phosphate + H+ + Phosphatidylglycerol dioctadecanoyl (rxn09106; conditional)
  requires: Phosphatidylglycerophosphatase A (EC 3.1.3.27) OR Phosphatidylglycerophosphatase B (EC 3.1.3.27)
H2O + Phosphatidylglycerol dioctadecanoyl <=> H+ + ocdca + 2-Acyl-sn-glycero-3-phosphoglycerol octadecanoyl (rxn09142; conditional)
  requires: Phospholipase A1 precursor (EC 3.1.1.32, EC 3.1.1.4)
H2O + Phosphatidylglycerophosphate dioctadec-11-enoyl => Phosphate + H+ + Phosphatidylglycerol dioctadec-11-enoyl (rxn09107; conditional)
  requires: Phosphatidylglycerophosphatase A (EC 3.1.3.27) OR Phosphatidylglycerophosphatase B (EC 3.1.3.27)
H2O + Phosphatidylglycerol dioctadec-11-enoyl <=> H+ + octadecenoate + 2-Acyl-sn-glycero-3-phosphoglycerol octadec-11-enoyl (rxn09143; conditional)
  requires: Phospholipase A1 precursor (EC 3.1.1.32, EC 3.1.1.4)
H2O + phosphatidylethanolamine didodecanoyl <=> H+ + ddca + 2-Acyl-sn-glycero-3-phosphoethanolamine dodecanoyl (rxn09130; conditional)
  requires: Phospholipase A1 precursor (EC 3.1.1.32, EC 3.1.1.4)
H2O + phosphatidylethanolamine ditetradecanoyl <=> H+ + Myristic acid + 2-Acyl-sn-glycero-3-phosphoethanolamine tetradecanoyl (rxn09131; conditional)
  requires: Phospholipase A1 precursor (EC 3.1.1.32, EC 3.1.1.4)
H2O + phosphatidylethanolamine ditetradec-7-enoyl => H+ + tetradecenoate + 2-Acyl-sn-glycero-3-phosphoethanolamine tetradec-7-enoyl (rxn09132; conditional)
  requires: Phospholipase A1 precursor (EC 3.1.1.32, EC 3.1.1.4)
H2O + phosphatidylethanolamine dihexadecanoyl <=> H+ + Palmitate + 2-Acyl-sn-glycero-3-phosphoethanolamine (n-C16:0) (rxn09133; conditional)
  requires: Phospholipase A1 precursor (EC 3.1.1.32, EC 3.1.1.4)
H2O + phosphatidylethanolamine dihexadec-9enoyl <=> H+ + hexadecenoate + 2-Acyl-sn-glycero-3-phosphoethanolamine hexadec-9-enoyl (rxn09134; conditional)
  requires: Phospholipase A1 precursor (EC 3.1.1.32, EC 3.1.1.4)
H2O + phosphatidylethanolamine dioctadecanoyl <=> H+ + ocdca + 2-Acyl-sn-glycero-3-phosphoethanolamine (n-C18:0) (rxn09135; conditional)
  requires: Phospholipase A1 precursor (EC 3.1.1.32, EC 3.1.1.4)
H2O + phosphatidylethanolamine dioctadec-11-enoyl <=> H+ + octadecenoate + 2-Acyl-sn-glycero-3-phosphoethanolamine octadec-11-enoyl (rxn09136; conditional)
  requires: Phospholipase A1 precursor (EC 3.1.1.32, EC 3.1.1.4)
H2O + phosphatidylethanolamine didodecanoyl <=> H+ + ddca + 1-Acyl-sn-glycero-3-phosphoethanolamine dodecanoyl (rxn09151; conditional)
  requires: Phospholipase A1 precursor (EC 3.1.1.32, EC 3.1.1.4)
H2O + phosphatidylethanolamine ditetradecanoyl <=> H+ + Myristic acid + 1-Acyl-sn-glycero-3-phosphoethanolamine tetradecanoyl (rxn09152; conditional)
  requires: Phospholipase A1 precursor (EC 3.1.1.32, EC 3.1.1.4)
H2O + phosphatidylethanolamine ditetradec-7-enoyl => H+ + tetradecenoate + 1-Acyl-sn-glycero-3-phosphoethanolamine tetradec-7-enoyl (rxn09153; conditional)
  requires: Phospholipase A1 precursor (EC 3.1.1.32, EC 3.1.1.4)
H2O + phosphatidylethanolamine dihexadecanoyl <=> H+ + Palmitate + 1-Acyl-sn-glycero-3-phosphoethanolamine hexadecanoyl (rxn09154; conditional)
  requires: Phospholipase A1 precursor (EC 3.1.1.32, EC 3.1.1.4)
H2O + phosphatidylethanolamine dihexadec-9enoyl <=> H+ + hexadecenoate + 1-Acyl-sn-glycero-3-phosphoethanolamine hexadec-9-enoyl (rxn09155; conditional)
  requires: Phospholipase A1 precursor (EC 3.1.1.32, EC 3.1.1.4)
H2O + phosphatidylethanolamine dioctadecanoyl <=> 3 H+ + ocdca + L-2-Lysophosphatidylethanolamine (rxn09156; conditional)
  requires: Phospholipase A1 precursor (EC 3.1.1.32, EC 3.1.1.4)
H2O + phosphatidylethanolamine dioctadec-11-enoyl <=> H+ + L-2-Lysophosphatidylethanolamine + octadecenoate (rxn09157; conditional)
  requires: Phospholipase A1 precursor (EC 3.1.1.32, EC 3.1.1.4)
ATP + 1,2-Diisoheptadecanoyl-sn-glycerol <=> ADP + 1,2-diisoheptadecanoyl-sn-glycerol 3-phosphate (rxn10253; conditional)
  requires: Diacylglycerol kinase (EC 2.7.1.107)
ATP + 1,2-Dianteisoheptadecanoyl-sn-glycerol <=> ADP + 1,2-dianteisoheptadecanoyl-sn-glycerol 3-phosphate (rxn10254; conditional)
  requires: Diacylglycerol kinase (EC 2.7.1.107)
ATP + 1,2-Diisotetradecanoyl-sn-glycerol <=> ADP + 1,2-diisotetradecanoyl-sn-glycerol 3-phosphate (rxn10255; conditional)
  requires: Diacylglycerol kinase (EC 2.7.1.107)
ATP + 1,2-Diisopentadecanoyl-sn-glycerol <=> ADP + 1,2-diisopentadecanoyl-sn-glycerol 3-phosphate (rxn10256; conditional)
  requires: Diacylglycerol kinase (EC 2.7.1.107)
ATP + 1,2-Dianteisopentadecanoyl-sn-glycerol <=> ADP + 1,2-dianteisopentadecanoyl-sn-glycerol 3-phosphate (rxn10257; conditional)
  requires: Diacylglycerol kinase (EC 2.7.1.107)
ATP + 1,2-Diisohexadecanoyl-sn-glycerol <=> ADP + 1,2-diisohexadecanoyl-sn-glycerol 3-phosphate (rxn10258; conditional)
  requires: Diacylglycerol kinase (EC 2.7.1.107)
H2O + Diisoheptadecanoylphosphatidylglycerophosphate => Phosphate + H+ + Diisoheptadecanoylphosphatidylglycerol (rxn10265; conditional)
  requires: Phosphatidylglycerophosphatase A (EC 3.1.3.27) OR Phosphatidylglycerophosphatase B (EC 3.1.3.27)
2 Diisoheptadecanoylphosphatidylglycerol <=> Glycerol + Isoheptadecanoylcardiolipin (B. subtilis) (rxn10337; conditional)
  requires: Cardiolipin synthetase (EC 2.7.8.-)
H2O + Dianteisoheptadecanoylphosphatidylglycerophosphate => Phosphate + H+ + Dianteisoheptadecanoylphosphatidylglycerol (rxn10266; conditional)
  requires: Phosphatidylglycerophosphatase A (EC 3.1.3.27) OR Phosphatidylglycerophosphatase B (EC 3.1.3.27)
2 Dianteisoheptadecanoylphosphatidylglycerol <=> Glycerol + Anteisoheptadecanoylcardiolipin (B. subtilis) (rxn10338; conditional)
  requires: Cardiolipin synthetase (EC 2.7.8.-)
H2O + Diisotetradecanoylphosphatidylglycerophosphate => Phosphate + H+ + Diisotetradecanoylphosphatidylglycerol (rxn10267; conditional)
  requires: Phosphatidylglycerophosphatase A (EC 3.1.3.27) OR Phosphatidylglycerophosphatase B (EC 3.1.3.27)
2 Diisotetradecanoylphosphatidylglycerol <=> Glycerol + Isotetradecanoylcardiolipin (B. subtilis) (rxn10339; conditional)
  requires: Cardiolipin synthetase (EC 2.7.8.-)
H2O + Diisopentadecanoylphosphatidylglycerophosphate => Phosphate + H+ + Diisopentadecanoylphosphatidylglycerol (rxn10268; conditional)
  requires: Phosphatidylglycerophosphatase A (EC 3.1.3.27) OR Phosphatidylglycerophosphatase B (EC 3.1.3.27)
2 Diisopentadecanoylphosphatidylglycerol <=> Glycerol + Isopentadecanoylcardiolipin (B. subtilis) (rxn10340; conditional)
  requires: Cardiolipin synthetase (EC 2.7.8.-)
H2O + Dianteisopentadecanoylphosphatidylglycerophosphate => Phosphate + H+ + Dianteisopentadecanoylphosphatidylglycerol (rxn10269; conditional)
  requires: Phosphatidylglycerophosphatase A (EC 3.1.3.27) OR Phosphatidylglycerophosphatase B (EC 3.1.3.27)
2 Dianteisopentadecanoylphosphatidylglycerol <=> Glycerol + Anteisopentadecanoylcardiolipin (B. subtilis) (rxn10341; conditional)
  requires: Cardiolipin synthetase (EC 2.7.8.-)
H2O + Diisohexadecanoylphosphatidylglycerophosphate => Phosphate + H+ + Diisohexadecanoylphosphatidylglycerol (rxn10270; conditional)
  requires: Phosphatidylglycerophosphatase A (EC 3.1.3.27) OR Phosphatidylglycerophosphatase B (EC 3.1.3.27)
2 Diisohexadecanoylphosphatidylglycerol <=> Glycerol + Isohexadecanoylcardiolipin (B. subtilis) (rxn10342; conditional)
  requires: Cardiolipin synthetase (EC 2.7.8.-)
H+ [outside] + Acetoacetate [outside] <=> H+ [inside] + Acetoacetate [inside] (rxn05484; conditional)
  requires: Short chain fatty acids transporter
H+ [outside] + Butyrate [outside] <=> H+ [inside] + Butyrate [inside] (rxn05683; conditional)
  requires: Short chain fatty acids transporter
H2O + Phosphatidylglycerol didodecanoyl <=> H+ + ddca + 1-Acyl-sn-glycero-3-phosphoglycerol dodecanoyl (rxn09158; conditional)
  requires: Phospholipase A1 precursor (EC 3.1.1.32, EC 3.1.1.4)
H2O + Phosphatidylglycerol ditetradecanoyl <=> H+ + Myristic acid + 1-Acyl-sn-glycero-3-phosphoglycerol tetradecanoyl (rxn09159; conditional)
  requires: Phospholipase A1 precursor (EC 3.1.1.32, EC 3.1.1.4)
H2O + Phosphatidylglycerol ditetradec-7-enoyl => H+ + tetradecenoate + 1-Acyl-sn-glycero-3-phosphoglycerol tetradec-7-enoyl (rxn09160; conditional)
  requires: Phospholipase A1 precursor (EC 3.1.1.32, EC 3.1.1.4)
H2O + Phosphatidylglycerol dihexadecanoyl <=> H+ + Palmitate + 1-Acyl-sn-glycero-3-phosphoglycerol hexadecanoyl (rxn09161; conditional)
  requires: Phospholipase A1 precursor (EC 3.1.1.32, EC 3.1.1.4)
H2O + Phosphatidylglycerol dihexadec-9-enoyl <=> H+ + hexadecenoate + 1-Acyl-sn-glycero-3-phosphoglycerol hexadec-9-enoyl (rxn09162; conditional)
  requires: Phospholipase A1 precursor (EC 3.1.1.32, EC 3.1.1.4)
H2O + Phosphatidylglycerol dioctadecanoyl <=> H+ + ocdca + 1-Acyl-sn-glycero-3-phosphoglycerol octadecanoyl (rxn09163; conditional)
  requires: Phospholipase A1 precursor (EC 3.1.1.32, EC 3.1.1.4)
H2O + Phosphatidylglycerol dioctadec-11-enoyl <=> H+ + octadecenoate + 1-Acyl-sn-glycero-3-phosphoglycerol octadec-11-enoyl (rxn09164; conditional)
  requires: Phospholipase A1 precursor (EC 3.1.1.32, EC 3.1.1.4)
2 Phosphatidylglycerol dihexadecanoyl <=> Glycerol + Palmitoylcardiolipin (B. subtilis) (rxn10334; conditional)
  requires: Cardiolipin synthetase (EC 2.7.8.-)
2 Phosphatidylglycerol ditetradecanoyl <=> Glycerol + Myristoylcardiolipin (B. subtilis) (rxn10335; conditional)
  requires: Cardiolipin synthetase (EC 2.7.8.-)
2 Phosphatidylglycerol dioctadecanoyl <=> Glycerol + Stearoylcardiolipin (B. subtilis) (rxn10336; conditional)
  requires: Cardiolipin synthetase (EC 2.7.8.-)
(R)-3-Hydroxybutanoate [outside] <=> (R)-3-Hydroxybutanoate [inside] (rxn12405; conditional)
  requires: D-beta-hydroxybutyrate permease